Other reactions (part 29 of 36)

ModelSEED model template for human. Each reaction is followed by the functional roles that bring it into a model.

G6263-MONOMER + Cu(I) <=> CPLX0-7702 (rxn28714; gapfilling)
D-Serine + CPLX0-7713 <=> CPLX0-7714 (rxn28715; gapfilling)
(S)-2-Acetolactate + PD00200 <=> CPLX0-7715 (rxn28716; gapfilling)
N-Ethylmaleimide + G6889-MONOMER <=> CPLX0-7716 (rxn28719; gapfilling)
Phenylacetyl-CoA + G6720-MONOMER <=> CPLX0-7729 (rxn28720; gapfilling)
L-Asparagine + CPLX0-7733 <=> CPLX0-7735 (rxn28721; gapfilling)
Arsenite + EG12235-MONOMER <=> CPLX0-7736 (rxn28722; gapfilling)
N-Acetyl-beta-muramate 6-phosphate + G7262-MONOMER <=> CPLX0-7746 (rxn28726; gapfilling)
4-hydroxy-2,3-pentanedione-5-phosphate + G6799-MONOMER <=> CPLX0-7750 (rxn28728; gapfilling)
NO + EG11212-MONOMER <=> CPLX0-7751 (rxn28729; gapfilling)
Homocysteine + CPLX0-7759 <=> CPLX0-7752 (rxn28730; gapfilling)
ATP + G6345-MONOMER <=> ADP + PHOSPHO-DPIB (rxn28733; gapfilling)
G6346-MONOMER + PHOSPHO-DPIB <=> G6345-MONOMER + PHOSPHO-DPIA (rxn28734; gapfilling)
NO + CPLX0-7756 <=> CPLX0-8047 (rxn28737; gapfilling)
Tartrate + EG12694-MONOMER <=> CPLX0-8048 (rxn28738; gapfilling)
ATP + G7345-MONOMER <=> ADP + MONOMER0-4141 (rxn28739; gapfilling)
EG11285-MONOMER + MONOMER0-4141 <=> G7345-MONOMER + MONOMER0-4147 (rxn28740; gapfilling)
Cytidine + CPLX0-7740 <=> CPLX0-8051 (rxn28741; gapfilling)
beta-D-Glucose <=> D-Glucose (rxn28742; gapfilling)
N-Acetyl-beta-muramate 6-phosphate + CPLX0-7745 <=> CPLX0-8054 (rxn28743; gapfilling)
ATP + 2,3-Dihydroxybenzoate + ENTB-CPLX <=> PPi + AMP + CPLX0-7849 (rxn28744; gapfilling)
ATP + EG12658-MONOMER <=> ADP + MONOMER0-4171 (rxn28746; gapfilling)
DCUR-MONOMER + PHOSPHO-DCUS-MONOMER <=> CPLX0-7721 + DCUS-MONOMER (rxn28747; gapfilling)
ATP + G6318-MONOMER <=> ADP + MONOMER0-4178 (rxn28748; gapfilling)
G6319-MONOMER + MONOMER0-4178 <=> G6318-MONOMER + MONOMER0-4180 (rxn28749; gapfilling)
Trehalose 6-phosphate + CPLX0-7854 <=> CPLX0-8056 (rxn28751; gapfilling)
Glycerol + PD03576 <=> CPLX0-8057 (rxn28752; gapfilling)
Thymine + PD01352 <=> CPLX0-8058 (rxn28753; gapfilling)
Carnitine + CPLX0-7666 <=> CPLX0-8062 (rxn28757; gapfilling)
ATP + EVGS-MONOMER <=> ADP + MONOMER0-4184 (rxn28758; gapfilling)
MONOMER0-4184 <=> MONOMER0-4185 (rxn28759; gapfilling)
MONOMER0-4185 <=> PHOSPHO-EVGS (rxn28760; gapfilling)
PHOSPHO-UHPB + UHPA-MONOMER <=> CPLX0-7754 + UHPB-MONOMER (rxn28761; gapfilling)
KDPE-MONOMER + PHOSPHO-KDPD <=> CPLX0-7795 + KDPD-MONOMER (rxn28762; gapfilling)
ATP + ATOS-MONOMER <=> ADP + PHOSPHO-ATOS (rxn28763; gapfilling)
OMPR-MONOMER + PHOSPHO-ENVZ <=> ENVZ-MONOMER + PHOSPHO-OMPR (rxn28764; gapfilling)
EG12385-MONOMER + MONOMER0-4194 <=> MONOMER0-4189 + RCSC-MONOMER (rxn28766; gapfilling)
PHOSPHO-RCSC <=> MONOMER0-4194 (rxn28767; gapfilling)
MONOMER0-4189 + RCSB-MONOMER <=> CPLX0-7884 + EG12385-MONOMER (rxn28768; gapfilling)
ATP + TORS-CPLX <=> ADP + PHOSPHO-TORS (rxn28771; gapfilling)
PHOSPHO-TORS850 + TORR-CPLX <=> PHOSPHO-TORR + TORS-CPLX (rxn28772; gapfilling)
ATP + (R)-beta-lysine + EG12099-MONOMER <=> PPi + AMP + MONOMER0-4200 (rxn28773; gapfilling)
ATP + GLNL-CPLX <=> ADP + PROTEIN-NRIIP (rxn28774; gapfilling)
GLNG-CPLX + PROTEIN-NRIIP <=> GLNL-CPLX + PROTEIN-NRIP (rxn28775; gapfilling)
ATP + PROTEIN-CHEA <=> ADP + MONOMER0-4206 (rxn28776; gapfilling)
CHEY-MONOMER + MONOMER0-4206 <=> PHOSPHO-CHEY + PROTEIN-CHEA (rxn28777; gapfilling)
CHEB-MONOMER + MONOMER0-4206 <=> PHOSPHO-CHEB + PROTEIN-CHEA (rxn28778; gapfilling)
PHOSPHO-BARA-ASP <=> PHOSPHO-BARA-HIS (rxn28779; gapfilling)
MONOMER0-4210 <=> PHOSPHO-BARA-ASP (rxn28780; gapfilling)
Diacylglycerol-Prolipoproteins + Phospholipids <=> Lysophospholipids + EG10544-MONOMER (rxn28782; gapfilling)
Guanosine 3',5'-bis(diphosphate) + EG10230-MONOMER <=> CPLX0-8070 (rxn28783; gapfilling)
Phosphoenolpyruvate + PTSI-MONOMER <=> Pyruvate + PTSI-PHOSPHORYLATED (rxn28784; gapfilling)
PTSH-MONOMER + PTSI-PHOSPHORYLATED <=> PTSH-PHOSPHORYLATED + PTSI-MONOMER (rxn28785; gapfilling)
H2O + L-Methionine-sulfoxides => H2O2 + L-Methionine (rxn28786; gapfilling)
NAD + beta D-Galactose <=> NADH + H+ + 3-Keto-beta-D-galactose (rxn28788; gapfilling)
G6569-MONOMER + Cu(I) <=> CPLX0-8074 (rxn28789; gapfilling)
7 H+ + Nitrite + 6 e- <=> 2 H2O + NH3 (rxn28790; gapfilling)
UTP + PROTEIN-PII2 <=> PPi + URIDYLYL-PII2 (rxn28794; gapfilling)
URIDYLYL-PII2 <=> UMP + PROTEIN-PII2 (rxn28795; gapfilling)
H2O + HYXN => 2 H+ + XAN (rxn28797; gapfilling)
Glycolate + G7546-MONOMER <=> MONOMER0-562 (rxn28798; gapfilling)
2 Geranylgeranyl diphosphate => 2 PPi + Phytoene (rxn28800; gapfilling)
zeta-Carotene => 4 H+ + Lycopene (rxn28801; gapfilling)
Phytoene => 4 H+ + 99-DI-CIS-ZETA-CAROTENE (rxn28806; gapfilling)
CPD2GG-5266 <=> bayogenin (rxn28816; gapfilling)
7-methoxy, 4',5,6,7-tetrahydroxyisoflavone => 3 H+ + Irilone (rxn28818; gapfilling)
6-methoxy, 4',5,6,7-tetrahydroxyisoflavone => 3 H+ + Irilone (rxn28819; gapfilling)
S-Adenosyl-L-methionine + 4',2,6,7-tetrahydroxyisoflavone => S-Adenosyl-homocysteine + H+ + 4'-methoxy, 2,6,7-trihydroxyisoflavone (rxn28821; gapfilling)
4'-methoxy, 2,6,7-trihydroxyisoflavone <=> 4'-methoxy, 6,7-dihydroxyisoflavone (rxn28822; gapfilling)
S-Adenosyl-L-methionine + 4'-methoxy, 6,7-dihydroxyisoflavone => S-Adenosyl-homocysteine + H+ + alfalone (rxn28823; gapfilling)
CPD2GG-5266 <=> CPD2GG-5240 (rxn28826; gapfilling)
CPD2GG-5266 => (3-beta,4-alpha)-3,23-Dihydroxyolean-12-en-28-oic acid (rxn28827; gapfilling)
CPD2GG-5240 <=> 3-glc-glc-rha, 28-glc medicagenic acid (rxn28828; gapfilling)
Squalene 2,3-oxide => CPD2GG-5266 (rxn28829; gapfilling)
3-glc-ara, 28-glc hederagenin => (3-beta,4-alpha)-3,23-Dihydroxyolean-12-en-28-oic acid (rxn28833; gapfilling)
CPD2GG-5240 <=> 3-glc, 28-ara-rha-xyl medicagenic acid (rxn28835; gapfilling)
CPD2GG-5240 <=> 3-glc, 28-glc medicagenic acid (rxn28836; gapfilling)
CoA + PPi + AMP + 3-glc, 28-glc-malonyl medicagenic acid => H2O + ATP + Malonyl-CoA + 3-glc, 28-glc medicagenic acid (rxn28837; gapfilling)
CPD2GG-5240 <=> 3-glc-glc-medicagenic acid (rxn28838; gapfilling)
4alpha-Methylzymosterol-4-carboxylate => CO2 + H+ + 3-Keto-4-methylzymosterol (rxn28841; gapfilling)
H2O + ATP + L-Glutamine + L-aspartyl-tRNAAsn <=> ADP + Phosphate + L-Glutamate + 2 H+ + Charged-ASN-tRNAs (rxn28842; gapfilling)
4 CoA + 3 CO2 + 2,4-dihydroxy-6-[(8Z)-pentadec-8-en-1-yl]benzoate => 3 H+ + 3 Malonyl-CoA + 16:1-delta9-CoA (rxn28844; gapfilling)
CPD4FS-4 => Feruloyl-CoA (rxn28848; gapfilling)
syn-CDP <=> endo-stemarene (rxn28850; gapfilling)
ent-cassa-12,15-diene-3alpha-ol-11-keto <=> ent-cassa-12,15-diene-2,3alpha-ol-11-keto (rxn28859; gapfilling)
ent-cassa-12,15-diene-3alpha-ol <=> ent-cassa-12,15-diene-3alpha-ol-11-keto (rxn28860; gapfilling)
syn-CDP => 3 H+ + Geranylgeranyl diphosphate (rxn28865; gapfilling)
syn-CDP <=> 9beta-hydroxy-pimara-7,15-diene (rxn28866; gapfilling)
9beta-hydroxy-pimara-7,15-diene <=> 3beta-Hydroxy-9beta-pimara-7,15-dien-19,6beta-olide (rxn28867; gapfilling)
3beta-Hydroxy-9beta-pimara-7,15-dien-19,6beta-olide => 2 H+ + momilactone A (rxn28868; gapfilling)
momilactone A <=> momilactone B (rxn28869; gapfilling)
S-Adenosyl-L-methionine + 1,2-Diacyl-sn-glycerol <=> S-Adenosyl-homocysteine + CPD4LZ-25 (rxn28875; gapfilling)
H2O + Histamine + O2- => NH3 + H2O2 + H+ + Imidazole acetaldehyde (rxn28876; gapfilling)
O2 + Lathosterol + NAD(P)H <=> H2O + Provitamin D3 + NAD(P) (rxn28881; gapfilling)
O2 + L-Dopa + Fe+2 => 4-(L-Alanin-3-yl)-2-hydroxy-cis,cis-muconate 6-semialdehyde (rxn28891; gapfilling)
GSH + Cyanidin 3-O-glucoside <=> GST-cyanidin-3-glucoside (rxn28898; gapfilling)
HBP => 4 H+ + beta-D-Fructose 1,6-bisphosphate (rxn28903; gapfilling)
2 H2O + HBP => 2 Phosphate + 4 H+ + hamamelose (rxn28904; gapfilling)
hamamelose => 2-Carboxy-D-arabinitol (rxn28905; gapfilling)
H+ + 4-Hydroxybenzoate + Solanesyl diphosphate => PPi + 3-nonaprenyl-4-hydroxybenzoate (rxn28907; gapfilling)
Squalene 2,3-oxide => CPDQT-50 (rxn28912; gapfilling)
H+ + dotriacontanal <=> CO + Hentriacontane (rxn28931; gapfilling)
H+ + hexacosanal <=> CO + n-pentacosane (rxn28932; gapfilling)
H+ + octacosanal <=> CO + heptacosane (rxn28933; gapfilling)
H+ + tetracosanal <=> CO + Tricosane (rxn28934; gapfilling)
H+ + tetratriacontanal <=> CO + Tritriacontane (rxn28935; gapfilling)
H+ + triacontanal <=> CO + Nonacosane (rxn28936; gapfilling)
Nonacosane => 14-nonacosanol (rxn28937; gapfilling)
Nonacosane => 15-nonacosanol (rxn28938; gapfilling)
heptacosane => 13-heptacosanol (rxn28939; gapfilling)
heptacosane => 14-heptacosanol (rxn28940; gapfilling)
Hentriacontane => 15-hentriacontanol (rxn28941; gapfilling)
Hentriacontane => 16-hentriacontanol (rxn28942; gapfilling)
5-Oxoproline => gamma-Glutamylcysteine (rxn28949; gapfilling)
gamma-Glutamylcysteine => GSH (rxn28950; gapfilling)
NADPH + 3 H+ + Fatty-Acyl-CoA <=> NADP + CoA + Primary-Alcohols (rxn28952; gapfilling)
O2 + H+ + Linolenate <=> (9Z,12Z,15Z)-2-hydroperoxyoctadeca-9,12,15-trienoic acid (rxn28960; gapfilling)
CoA + 1-(9Z-hexadecenoyl)-glycero-3-phosphate => 2 H+ + Glycerol-3-phosphate + 16:1-delta9-CoA (rxn28967; gapfilling)
Glycerol-3-phosphate + cis-octadec-9-enoyl-coa => CoA + 1-Acyl-sn-glycerol 3-phosphate (rxn28970; gapfilling)
H+ + 1-Acyl-sn-glycerol 3-phosphate + Palmitoyl-ACP <=> ACP + 1-(9Z-octadecenoyl)-2-hexadecanoyl-sn-glycero-3-phosphate (rxn28973; gapfilling)
2 H+ + Glycerol-3-phosphate + Oleoyl-ACPs <=> 1-Acyl-sn-glycerol 3-phosphate + ACP (rxn28974; gapfilling)
Glycerol-3-phosphate + CDP-1,2-dioctadecenoylglycerol => CMP + H+ + 1-18:1(9Z)-2-18:1(9Z)-phosphatidylglycerophosphate (rxn28975; gapfilling)
S-Adenosyl-L-methionine + Reduced-flavodoxins + KETOBUTFORMLY-INACT-MONOMER <=> 5'-Deoxyadenosine + Oxidized-flavodoxins + KETOBUTFORMLY-MONOMER (rxn29005; gapfilling)
L-Cysteine + THIS-COAMP-MONOMER <=> AMP + L-Alanine + THIS-COSH-MONOMER (rxn29008; gapfilling)
PHOSPHO-TORASP <=> PHOSPHO-TORS850 (rxn29014; gapfilling)
PHOSPHO-TORS <=> PHOSPHO-TORASP (rxn29015; gapfilling)
(CH3)3NO + TORT-MONOMER <=> BOUND-TORT (rxn29016; gapfilling)
NADP + ACYL-COA + Saturated-Fatty-Acyl-CoA <=> NADPH + TRANS-D2-ENOYL-COA (rxn29920; gapfilling)
S-Adenosyl-L-methionine + Some-tRNA <=> S-Adenosyl-homocysteine + tRNA containing N2-methylguanine (rxn29926; gapfilling)
S-Adenosyl-L-methionine + tRNA-Holder <=> S-Adenosyl-homocysteine + tRNA containing N1-methyladenine (rxn29927; gapfilling)
CTP <=> PPi + tRNAs-with-CCA (rxn29929; gapfilling)
S-Adenosyl-L-methionine + tRNA-Holder <=> S-Adenosyl-homocysteine + tRNA containing 5-methylcytosine (rxn29930; gapfilling)
S-Adenosyl-L-methionine + tRNA-Holder <=> S-Adenosyl-homocysteine + tRNA containing N1-methylguanine (rxn29931; gapfilling)
S-Adenosyl-L-methionine + tRNA-Holder <=> S-Adenosyl-homocysteine + tRNA containing N2-methylguanine (rxn29932; gapfilling)
Some-tRNA + IPP <=> PPi + tRNA-Containing-6Isopentenyladenosine (rxn29933; gapfilling)
ATP + UHPB-MONOMER <=> ADP + PHOSPHO-UHPB (rxn29939; gapfilling)
beta-D-Glucose 6-phosphate + UHPC-MONOMER <=> GLU-UHPC (rxn29940; gapfilling)
H2O + L-Asparagine => NH3 + L-Aspartate (rxn29950; gapfilling)
H2O + L-Glutamine => NH3 + L-Glutamate (rxn29962; gapfilling)
H2O + O2 + Phenethylamine => NH3 + H2O2 + alpha-Tolualdehyde (rxn29966; gapfilling)
H2O + O2 + Aminoacetone => NH3 + H2O2 + 2-Oxopropanal (rxn29982; gapfilling)
H2O + N-Acetylornithine <=> Acetate + Ornithine (rxn29983; gapfilling)
CoA + apoprotein [acyl carrier protein] <=> Adenosine 3-5-bisphosphate + ACP (rxn29984; gapfilling)
H2O + H+ + Adenosine => NH3 + Inosine (rxn29985; gapfilling)
H2O + H+ + Adenine => NH3 + HYXN (rxn29986; gapfilling)
N(omega)-(L-Arginino)succinate => L-Arginine + Fumarate (rxn29990; gapfilling)
PPi + AMP + H+ + N(omega)-(L-Arginino)succinate => ATP + L-Aspartate + Citrulline (rxn29991; gapfilling)
ATP + NH3 + L-Aspartate => PPi + AMP + H+ + L-Asparagine (rxn29993; gapfilling)
L-Aspartate <=> NH3 + Fumarate (rxn29994; gapfilling)
ATP + CO2 + NH3 <=> ADP + 2 H+ + Carbamoylphosphate (rxn29996; gapfilling)
H2O + H+ + Cytosine => NH3 + Uracil (rxn29997; gapfilling)
H2O + D-Cysteine => NH3 + Pyruvate + H+ + H2S (rxn29999; gapfilling)
H2O + L-Cysteine => NH3 + Pyruvate + H+ + H2S (rxn30000; gapfilling)
H2O + L-Cystathionine => NH3 + Pyruvate + Homocysteine (rxn30001; gapfilling)
H2O + H+ + Cytidine => NH3 + Uridine (rxn30003; gapfilling)
H2O + H+ + dCTP => NH3 + dUTP (rxn30006; gapfilling)
H2O + H+ + Deoxycytidine => NH3 + Deoxyuridine (rxn30007; gapfilling)
NAD + 2,3-Dihydro-2,3-dihydroxybenzoate => NADH + H+ + 2,3-Dihydroxybenzoate (rxn30008; gapfilling)
Dihydroneopterin <=> Glycolaldehyde + 6-hydroxymethyl dihydropterin (rxn30011; gapfilling)
H2O + H+ + 2,5-Diamino-6-(5'-phosphoribosylamino)-4-pyrimidineone => NH3 + 5-Amino-6--5-phosphoribosylaminouracil (rxn30012; gapfilling)
H2O + Dihydroneopterin monophosphate => Phosphate + H+ + Dihydroneopterin (rxn30013; gapfilling)
PPi + Dihydroneopterin monophosphate => H2O + 7,8-Dihydroneopterin 3'-triphosphate (rxn30014; gapfilling)
ACP + KDO(2)-lipid IV(A) with laurate => 2 H+ + kdo2-lipid iva + Dodecanoyl-ACP (rxn30015; gapfilling)
Myristoyl-ACPs + KDO(2)-lipid IV(A) with laurate <=> 2 H+ + kdo2-lipid a + ACP (rxn30016; gapfilling)
Aminoethanol => NH3 + Acetaldehyde (rxn30017; gapfilling)
H2O + D-Glucosamine phosphate <=> NH3 + D-fructose-6-phosphate (rxn30021; gapfilling)
ATP + NH3 + L-Glutamate => ADP + Phosphate + L-Glutamine + H+ (rxn30022; gapfilling)
H2O + NADP + L-Glutamate <=> NADPH + NH3 + 2-Oxoglutarate + H+ (rxn30023; gapfilling)
NAD + Glycine + Tetrahydrofolate => NADH + CO2 + NH3 + 5-10-Methylenetetrahydrofolate (rxn30025; gapfilling)
NADPH + 2 H+ + GMP => NADP + NH3 + IMP (rxn30029; gapfilling)
H2O + H+ + Guanine => NH3 + XAN (rxn30031; gapfilling)
ATP + 6-hydroxymethyl dihydropterin <=> AMP + H+ + 2-Amino-4-hydroxy-6-hydroxymethyl-7-8-dihydropteridinediphosphate (rxn30033; gapfilling)
H2O + CO2 + C'-(3-Indolyl)-glycerol 3-phosphate => 2 H+ + 1-(2-carboxyphenylamino)-1-deoxyribulose 5-phosphate (rxn30035; gapfilling)
UDP-2,3-bis(3-hydroxytetradecanoyl)glucosamine + 2,3-Bis(3-hydroxytetradecanoyl)-beta-D-glucosaminyl 1-phosphate => UDP + 2 H+ + Lipid A disaccharide (rxn30036; gapfilling)
5-Methylthio-5-deoxy-D-ribose 1-phosphate => H+ + methylthioribulose-1-phosphate (rxn30037; gapfilling)
ADP + 5-Methylthio-5-deoxy-D-ribose 1-phosphate => ATP + 5-Methylthio-D-ribose (rxn30038; gapfilling)
H2O + Nicotinamide ribonucleotide => NH3 + Nicotinate ribonucleotide (rxn30040; gapfilling)
H2O + Nicotinamide => NH3 + Niacin (rxn30041; gapfilling)
Carbamoylphosphate + Ornithine <=> Phosphate + H+ + Citrulline (rxn30043; gapfilling)
H+ + Ornithine => CO2 + Putrescine (rxn30044; gapfilling)
H2O + O2 + Pyridoxamine phosphate => NH3 + Pyridoxal phosphate + H2O2 (rxn30055; gapfilling)
3-4-dihydroxy-2-butanone4-phosphate + 4-(1-D-Ribitylamino)-5-aminouracil => 2 H2O + Phosphate + 6-7-Dimethyl-8--1-D-ribityllumazine (rxn30056; gapfilling)
Riboflavin + 4-(1-D-Ribitylamino)-5-aminouracil => 2 6-7-Dimethyl-8--1-D-ribityllumazine (rxn30057; gapfilling)
ATP + D-Ribose => ADP + H+ + alpha-D-Ribose 5-phosphate (rxn30058; gapfilling)
D-Serine => NH3 + Pyruvate (rxn30060; gapfilling)
L-Serine => NH3 + Pyruvate (rxn30061; gapfilling)
(1S,6R)-2-succinyl-6-hydroxy-2,4-cyclohexadiene-1-carboxylate => H2O + Succinylbenzoate (rxn30062; gapfilling)
D-Tagatose 1,6-biphosphate => 2 H+ + Glycerone-phosphate + Glyceraldehyde3-phosphate (rxn30063; gapfilling)
L-Threonine => NH3 + 2-Oxobutyrate (rxn30064; gapfilling)
H2O + L-Tryptophan <=> NH3 + Pyruvate + indol (rxn30065; gapfilling)
L-Serine + C'-(3-Indolyl)-glycerol 3-phosphate => H2O + L-Tryptophan + H+ + Glyceraldehyde3-phosphate (rxn30066; gapfilling)
C'-(3-Indolyl)-glycerol 3-phosphate => H+ + Glyceraldehyde3-phosphate + indol (rxn30067; gapfilling)
H2O + 2 H+ + Ureidoglycolate => CO2 + 2 NH3 + Glyoxalate (rxn30069; gapfilling)
H2O + L-Arginine => NH3 + Citrulline (rxn30071; gapfilling)
ATP + NH3 + UTP <=> ADP + Phosphate + CTP + 2 H+ (rxn30073; gapfilling)
H2O + H+ + dCMP => NH3 + dUMP (rxn30074; gapfilling)
H2O + NAD + L-Glutamate <=> NADH + NH3 + 2-Oxoglutarate + H+ (rxn30075; gapfilling)
ATP + NH3 + XMP => PPi + AMP + 2 H+ + GMP (rxn30076; gapfilling)
2 Putrescine <=> NH3 + Homospermidine (rxn30077; gapfilling)
H2O + L-Methionine => NH3 + 2-Oxobutyrate + MTTL (rxn30078; gapfilling)
Adenine + 5-Methylthio-5-deoxy-D-ribose 1-phosphate => Phosphate + H+ + 5-Methylthioadenosine (rxn30079; gapfilling)
Ornithine <=> NH3 + L-Proline (rxn30080; gapfilling)
L-Glutamate + N-Acetylornithine <=> N-Acetyl-L-glutamate + Ornithine (rxn30081; gapfilling)
H2O + L-Arginine => Urea + Ornithine (rxn30090; gapfilling)
2-Oxoglutarate + Ornithine <=> L-Glutamate + L-Glutamate5-semialdehyde (rxn30091; gapfilling)
PPi + cdpdag_BS => CTP + 12dag3p_BS (rxn30092; gapfilling)
L-Serine + cdpdag_BS => CMP + H+ + ps_BS (rxn30097; gapfilling)
S-Adenosyl-L-methionine + psetha_BS <=> S-Adenosyl-homocysteine + H+ + Phosphatidyl-N-methylethanolamine (rxn30099; gapfilling)
CDPcholine + 12dgr_BS <=> CMP + Lecithin (rxn30101; gapfilling)
Phosphatidylglycerol + cdpdag_BS <=> CMP + Cardiolipin (rxn30102; gapfilling)
CoA + Triglyceride <=> Acyl-CoA + 12dgr_BS (rxn30105; gapfilling)
H2O + 12dag3p_BS => Phosphate + H+ + 12dgr_BS (rxn30106; gapfilling)
CMP + H+ + psetha_BS => CDPethanolamine + 12dgr_BS (rxn30109; gapfilling)
PPi + Geranylgeranyl diphosphate => Isopentenyldiphosphate + DMAPP (rxn30110; gapfilling)
Isopentenyldiphosphate + Geranylgeranyl diphosphate => PPi + Farnesyldiphosphate (rxn30111; gapfilling)
D-fructose-1,6-bisphosphate => Glycerone-phosphate + sn-glycero-3-Phospho-1-inositol (rxn30127; gapfilling)
Glycerol-3-phosphate + Acyl-CoA <=> CoA + Acyl-sn-glycerol 3-phosphate (rxn30134; gapfilling)
2,3-Dihydroxy-3-methylvalerate => H2O + 3MOP (rxn30145; gapfilling)
H2O + Lecithin <=> Phosphocholine + 12dgr_BS (rxn30147; gapfilling)
H2O + 3-carboxyhex-2-enedioate => 3 H+ + Homoisocitrate (rxn30155; gapfilling)
D-Glucosamine phosphate => N-Acetyl-D-glucosamine1-phosphate (rxn30178; gapfilling)
Glycerol-3-phosphate + cdpdag_BS => CMP + pglyp_BS (rxn30183; gapfilling)
L-Inositol + cdpdag_BS <=> CMP + Phosphatidylinositol (rxn30184; gapfilling)
H+ + ps_BS => CO2 + psetha_BS (rxn30191; gapfilling)
Acyl-CoA + Acyl-sn-glycerol 3-phosphate <=> CoA + 12dag3p_BS (rxn30196; gapfilling)
H2O + Lecithin <=> Choline + 12dag3p_BS (rxn30197; gapfilling)
D-fructose-6-phosphate + D-Erythrose4-phosphate => Sedoheptulose7-phosphate + sn-glycero-3-Phospho-1-inositol (rxn30198; gapfilling)
NADH + 1,3-Bisphospho-D-glycerate => NAD + Phosphate + sn-glycero-3-Phospho-1-inositol (rxn30199; gapfilling)
D-Xylulose5-phosphate + alpha-D-Ribose 5-phosphate => Sedoheptulose7-phosphate + sn-glycero-3-Phospho-1-inositol (rxn30200; gapfilling)
Glycerone-phosphate => sn-glycero-3-Phospho-1-inositol (rxn30201; gapfilling)
L-Serine + C'-(3-Indolyl)-glycerol 3-phosphate => H2O + L-Tryptophan + sn-glycero-3-Phospho-1-inositol (rxn30202; gapfilling)
H2O + 3-carboxyhex-2-enedioate => 3 H+ + Homocitrate (rxn30206; gapfilling)
H2O + pglyp_BS <=> Phosphate + H+ + Phosphatidylglycerol (rxn30211; gapfilling)
Glycerol-3-phosphate + CDP-diacylglycerol <=> CMP + Phosphatidylglycerophosphate (Ecoli) (rxn30221; gapfilling)
(nothing) => 4-Hydroxy-benzylalcohol (rxn30282; gapfilling)
H2O + NAD + L-Alanine <=> NADH + NH3 + Pyruvate + H+ (rxn30302; gapfilling)
H2O + O2 + L-Aspartate => NH3 + H2O2 + Oxaloacetate (rxn30304; gapfilling)
H2O + Cystathionine => NH3 + L-Cysteine + 2-Oxobutyrate (rxn30306; gapfilling)
H2O + O2 + D-Alanine => NH3 + Pyruvate + H2O2 (rxn30307; gapfilling)
H2O + CTP + H+ => NH3 + UTP (rxn30308; gapfilling)
H2O + 2,5-Diamino-6-(5'-phosphoribosylamino)-4-pyrimidineone => NH3 + 5-Amino-6--5-phosphoribosylaminouracil (rxn30309; gapfilling)
Tetrahydrofolate + S-Aminomethyldihydrolipoylprotein <=> NH3 + 5-10-Methylenetetrahydrofolate + Dihydrolipolprotein (rxn30312; gapfilling)
PPi + Formate + H+ + 2,5-Diamino-6-(5'-phosphoribosylamino)-4-pyrimidineone => 3 H2O + GTP (rxn30315; gapfilling)
ADP + Phosphate + (S)-2-Methyl-3-oxopropanoyl-CoA => ATP + Propionyl-CoA + H2CO3 (rxn30319; gapfilling)
H2O + 2 H+ + Urea => CO2 + 2 NH3 (rxn30324; gapfilling)
Pyruvate + H+ + 2-Oxobutyrate => CO2 + 2-Aceto-2-hydroxybutanoate (rxn30333; gapfilling)
H2O + 3 H+ + Allophanate => 2 CO2 + 2 NH3 (rxn30346; gapfilling)
H2O + 4-Guanidinobutanamide => NH3 + 4-Guanidinobutanoate (rxn30347; gapfilling)
H2O + O2 + N-Acetylputrescine => NH3 + H2O2 + N4-Acetylaminobutanal (rxn30351; gapfilling)
Sphinganine + tetracosanoyl-CoA  (n-C24:0CoA) => CoA + H+ + Ceramide-1 Sphinganine:n-C24:0) (rxn30358; gapfilling)
NADPH + H+ + 2-Aceto-2-hydroxybutanoate <=> NADP + 2,3-Dihydroxy-3-methylvalerate (rxn30403; gapfilling)
2 H2O + 3-Indoleacetonitrile <=> NH3 + Indoleacetate (rxn30415; gapfilling)
2 H2O + H+ + 4-Amino-4-cyanobutanoic acid <=> NH3 + L-Glutamate (rxn30416; gapfilling)
H2O + 0.005 Lecithin <=> H+ + 0.27 Palmitate + 0.5 Glycerophosphocholine + 0.05 ocdca + 0.02 Decanoate + 0.06 ddca + 0.1 Myristic acid + 0.17 hexadecenoate + 0.24 octadecenoate + 0.09 octadecynoate (rxn30421; gapfilling)
H+ + 0.01 ps_BS => CO2 + 0.01 psetha_BS (rxn30425; gapfilling)
14 NADPH + 13 H+ + Acetoacetyl-ACP + 7 Malonyl-acyl-carrierprotein- <=> 8 H2O + 14 NADP + 7 CO2 + 7 ACP + Octadecynoyl-ACP (rxn30458; gapfilling)
12 NADPH + 19 H+ + Acetoacetyl-ACP + 7 Malonyl-acyl-carrierprotein- <=> 8 H2O + 12 NADP + 7 CO2 + 7 ACP + Octadecatetraenoyl-ACP (n-C18:4ACP) (rxn30459; gapfilling)
H2O + 0.02 CDP diacylglycerol (S. typhimurium) => CMP + 2 H+ + 0.02 Phosphatidate (S. typhimurium) (rxn30462; gapfilling)
H2O + ATP + 0.5 NADH + H+ + Cob(I)yrinate diamide => 0.5 NAD + Phosphate + PPi + Adenosyl cobyrinate diamide (rxn30469; gapfilling)
ADP + H+ + 0.02 Phosphatidate (S. typhimurium) => ATP + 0.02 1,2 diacylglycerol (S. typhimurium) (rxn30475; gapfilling)
PPi + 0.02 CDP diacylglycerol (S. typhimurium) => CTP + H+ + 0.02 Phosphatidate (S. typhimurium) (rxn30476; gapfilling)
5 H2O + ATP + 5 NAD + 6 CoA + 5 FAD + ddca <=> 5 NADH + PPi + AMP + 6 Acetyl-CoA + 5 H+ + 5 FADH2 (rxn30478; gapfilling)
5 H2O + ATP + 5 NAD + 6 CoA + 5 FAD + Tridecanoate <=> 5 NADH + PPi + AMP + 5 Acetyl-CoA + 5 H+ + Propionyl-CoA + 5 FADH2 (rxn30479; gapfilling)
L-Histidine <=> NH3 + Urocanate (rxn30486; gapfilling)
NADP + L-Inositol <=> NADPH + H+ + 2-Inosose (rxn30488; gapfilling)
H2O + 0.02 acyl-glycerolphosphoglycerol (S. typhimurium) => H+ + 0.69 Palmitate + 0.02 ocdca + Glycerophosphoglycerol + 0.13 Myristic acid + 0.04 hexadecenoate + 0.03 octadecenoate + 0.03 octadecynoate + 0.06 Octadecatetraenoic acid (n-C18:4) (rxn30489; gapfilling)
H2O + 0.02 acyl-glycerophosphoethanolamine (S. typhimurium) => H+ + 0.69 Palmitate + Glycerophosphoethanolamine + 0.02 ocdca + 0.13 Myristic acid + 0.04 hexadecenoate + 0.03 octadecenoate + 0.03 octadecynoate + 0.06 Octadecatetraenoic acid (n-C18:4) (rxn30490; gapfilling)
GSH + NO <=> H+ + GSNO (rxn30499; gapfilling)
CoA + Undecaprenyl diphosphate galactose-rhamnose-mannose-abequose-acetyl => Acetyl-CoA + Undecaprenyl diphosphate galactose-rhamnose-mannose-abequose (rxn30505; gapfilling)
H2O + 0.02 Phosphatidate (S. typhimurium) => Phosphate + 0.02 1,2 diacylglycerol (S. typhimurium) (rxn30510; gapfilling)
Glycerol-3-phosphate + 0.08 Hexadecenoyl-ACP + 0.04 Octadecanoyl-ACP + 0.06 Octadecynoyl-ACP + 1.38 Palmitoyl-ACP + 0.26 Myristoyl-ACPs + 0.06 cis-octadec-11-enoyl-[acyl-carrier protein] + 0.12 Octadecatetraenoyl-ACP (n-C18:4ACP) <=> 2 ACP + 0.02 Phosphatidate (S. typhimurium) (rxn30511; gapfilling)
CoA + Pyruvate + H+ + flavodoxin (oxidized) <=> CO2 + Acetyl-CoA + flavodoxin (reduced) (rxn30514; gapfilling)
H2O + 0.02 Phosphatidylglycerophosphate (S. typhimurium) => Phosphate + 0.02 Phosphatidylglycerol (S. typhimurium) (rxn30515; gapfilling)
Glycerol-3-phosphate + 0.02 CDP diacylglycerol (S. typhimurium) => CMP + H+ + 0.02 Phosphatidylglycerophosphate (S. typhimurium) (rxn30516; gapfilling)
H2O + 0.02 Phosphatidylglycerol (S. typhimurium) => H+ + 0.69 Palmitate + 0.02 ocdca + 0.13 Myristic acid + 0.04 hexadecenoate + 0.03 octadecenoate + 0.03 octadecynoate + 0.02 acyl-glycerolphosphoglycerol (S. typhimurium) + 0.06 Octadecatetraenoic acid (n-C18:4) (rxn30517; gapfilling)
H2O + 0.02 Phosphatidylethanolamine (S. typhimurium) => H+ + 0.69 Palmitate + 0.02 ocdca + 0.13 Myristic acid + 0.04 hexadecenoate + 0.03 octadecenoate + 0.03 octadecynoate + 0.02 acyl-glycerophosphoethanolamine (S. typhimurium) + 0.06 Octadecatetraenoic acid (n-C18:4) (rxn30518; gapfilling)
H+ + 0.02 Phosphatidylserine (S. typhimurium) => CO2 + 0.02 Phosphatidylethanolamine (S. typhimurium) (rxn30520; gapfilling)
L-Serine + 0.02 CDP diacylglycerol (S. typhimurium) => CMP + H+ + 0.02 Phosphatidylserine (S. typhimurium) (rxn30521; gapfilling)
H+ + CDP + Undecaprenyl diphosphate galactose-rhamnose-mannose-abequose => CDP-abequose + Undecaprenyl diphosphate galactose-rhamnose-mannose (rxn30535; gapfilling)
UMP + Undecaprenyl diphosphate galactose => UDP-galactose + di-trans,poly-cis-Undecaprenyl phosphate (rxn30536; gapfilling)
GDP + H+ + Undecaprenyl diphosphate galactose-rhamnose-mannose => GDP-mannose + Undecaprenyl diphosphate galactose-rhamnose (rxn30537; gapfilling)
H+ + dTDP + Undecaprenyl diphosphate galactose-rhamnose => dTDP-rhamnose + Undecaprenyl diphosphate galactose (rxn30538; gapfilling)
UDP + undecaprenyl phosphate-4-amino-4-deoxy-L-arabinose => UDP-L-Ara4N + di-trans,poly-cis-Undecaprenyl phosphate (rxn30539; gapfilling)
H2O + Maleamate => NH3 + Maleate (rxn30544; gapfilling)
NAD + 3-Hydroxyisobutyrate <=> NADH + H+ + (S)-Methylmalonate semialdehyde (rxn30548; gapfilling)
H2O + NAD + L-Isoleucine <=> NADH + NH3 + H+ + 3MOP (rxn30549; gapfilling)
H2O + NAD + L-Leucine <=> NADH + NH3 + H+ + 4MOP (rxn30550; gapfilling)
NADPH + O2 + Kaurenic acid => NADP + (-)-Kaur-16-en-7beta-ol-19-oic acid (rxn30559; gapfilling)
NADPH + O2 + (-)-ABA => NADP + 8'-Hydroxyabscisate (rxn30561; gapfilling)
NADP + Phosphate + Glyceraldehyde3-phosphate => NADPH + 2 H+ + DPG (rxn30562; gapfilling)
NADP + Glyceraldehyde3-phosphate => NADPH + 3-Phosphoglycerate (rxn30563; gapfilling)
(3Z)-Phytochromobilin + OX-FERREDOXIN <=> Biliverdin + Reduced-ferredoxins (rxn30565; gapfilling)
ribose-5-phosphate + L-Xylulose 5-phosphate <=> Glyceraldehyde3-phosphate + Sedoheptulose7-phosphate (rxn30570; gapfilling)
Acetyl-CoA + 3-Methyl-2-oxobutanoate => CoA + 2-Isopropylmalate (rxn30571; gapfilling)
Tetrahydrofolate + Trimethylsulfonium <=> 5-Methyltetrahydrofolate + CPD-7670 (rxn30572; gapfilling)
S-Adenosyl-L-methionine + 3-demethylubiquinol-9 <=> S-Adenosyl-homocysteine + 3 H+ + Ubiquinone-9 (rxn30573; gapfilling)
UDP-glucose + DOLICHOLP <=> UDP + CPD-166 (rxn30574; gapfilling)
H2O + Phosphoenolpyruvate => 2-Phospho-D-glycerate (rxn30576; gapfilling)
D-Erythrose4-phosphate + L-Xylulose 5-phosphate <=> Glyceraldehyde3-phosphate + beta-D-Fructose 6-phosphate (rxn30577; gapfilling)
H2O + 3-Methyl-2-oxobutanoate + 5-10-Methylenetetrahydrofolate => Tetrahydrofolate + 2-Dehydropantoate (rxn30578; gapfilling)
H2O + L-3-Cyanoalanine => L-Asparagine (rxn30579; gapfilling)
H2O + 3-Dehydroshikimate => 5-Dehydroquinate (rxn30580; gapfilling)
3-Hydroxyisobutyryl-CoA => CoA + 3-Hydroxyisobutyrate (rxn30581; gapfilling)
H2O + Ins(1,4,5)P3 => Phosphate + Inositol 1,4-bisphosphate (rxn30583; gapfilling)
H2O + 6-Phosphosucrose => D-Fructose + beta-D-Glucose 6-phosphate (rxn30584; gapfilling)
H2O + 2 Dextran <=> Maltose (rxn30585; gapfilling)
5-Hydroxyisourate => 5-Hydroxy-2-oxo-4-ureido-2,5-dihydro-1H-imidazole-5-carboxylate (rxn30586; gapfilling)
L-3-Cyanoalanine => NH3 + L-Aspartate (rxn30587; gapfilling)
GppppG => GTP + GMP (rxn30588; gapfilling)
6-phospho-D-glucono-1-5-lactone => 6-Phospho-D-gluconate (rxn30593; gapfilling)
NADPH + H+ + 2-Aceto-2-hydroxybutanoate <=> NADP + 2,3-Dihydroxy-3-methylvalerate (rxn30595; gapfilling)
H2O + N-Acetylornithine => Acetate + Ornithine (rxn30596; gapfilling)
H2O + H+ + Adenosine => NH3 + Inosine (rxn30598; gapfilling)
H2O + Adenosine => Adenine + Ribose (rxn30599; gapfilling)
H2O + Agmatine => Urea + Putrescine (rxn30601; gapfilling)
H2O + Agmatine => NH3 + N-Carbamoylputrescine (rxn30602; gapfilling)
Galactose <=> alpha-D-Galactose (rxn30604; gapfilling)
NAD + Allysine => NADH + L-2-Aminoadipate (rxn30608; gapfilling)
H2O + Melibiose => beta-D-Glucose + Galactose (rxn30609; gapfilling)
Maltose + Amylotriose <=> beta-D-Glucose + Maltotetraose (rxn30612; gapfilling)
H2O + L-Arginine => Ornithine + Urea (rxn30615; gapfilling)
O2 + L-Arginine => H2O + CO2 + 4-Guanidinobutanamide (rxn30616; gapfilling)
H2O + L-Arginine => NH3 + Citrulline (rxn30617; gapfilling)
H2O + L-Asparagine => NH3 + L-Aspartate (rxn30618; gapfilling)
H2O + cis-Aconitate => Citrate (rxn30619; gapfilling)
H2O + cis-Aconitate => D-threo-Isocitric acid (rxn30620; gapfilling)
3-Ureidopropanoate => CO2 + NH3 + beta-Alanine (rxn30622; gapfilling)
H2O + LACT => beta-D-Glucose + Galactose (rxn30623; gapfilling)
ApppA => ADP + AMP (rxn30624; gapfilling)
CO2 + L-Phenylalanine => Pretyrosine (rxn30626; gapfilling)
D-Carnitine <=> Carnitine (rxn30628; gapfilling)
Citrulline => CO2 + NH3 + Ornithine (rxn30630; gapfilling)
Acetyl-CoA + Oxaloacetate => CoA + Citrate (rxn30631; gapfilling)
H2O + L-Cystathionine => NH3 + Pyruvate + Homocysteine (rxn30634; gapfilling)
H2O + L-Cystathionine => L-Serine + Homocysteine (rxn30635; gapfilling)
Deoxycytidine => NH3 + Deoxyuridine (rxn30636; gapfilling)
Cytidine => NH3 + Uridine (rxn30637; gapfilling)
O2 + 4 Cytochromes-C-Reduced <=> 4 Cytochromes-C (rxn30638; gapfilling)
D-Lactate + 2 Cytochromes-C <=> Pyruvate + 2 Cytochromes-C-Reduced (rxn30647; gapfilling)
DEOXY-RIBOSE-1P <=> DEOXY-RIBOSE-5P (rxn30648; gapfilling)
H2O + Phosphoenolpyruvate + D-Erythrose4-phosphate => Phosphate + DAHP (rxn30649; gapfilling)
dCTP => NH3 + dUTP (rxn30650; gapfilling)
D-Cysteine => NH3 + Pyruvate + H2S (rxn30651; gapfilling)
Isopentenyldiphosphate + all-trans-Decaprenyl diphosphate => PPi + all-trans-undecaprenyl diphosphate (rxn30652; gapfilling)
H2O + Dihydroneopterin phosphate => Phosphate + Dihydroneopterin (rxn30654; gapfilling)
H2O + S-Dihydroorotate => H+ + N-Carbamoyl-L-aspartate (rxn30655; gapfilling)
H2O + Hydrouracil => H+ + 3-Ureidopropanoate (rxn30656; gapfilling)
H2O + 3-Methyl-2-oxobutanoate => DIOH-ISOVALERATE (rxn30657; gapfilling)
H2O + 3MOP => 2,3-Dihydroxy-3-methylvalerate (rxn30658; gapfilling)
H+ + CDP + DOLICHOLP => CTP + Dolichol (rxn30659; gapfilling)
O2 + L-Ascorbate + H+ + Dopamine => H2O + Dehydroascorbate + Arterenol (rxn30660; gapfilling)
ATP + TPP => ADP + TTP (rxn30662; gapfilling)
dUTP => PPi + dUMP (rxn30663; gapfilling)
O2 + L-Ascorbate + 1-Aminocyclopropane-1-carboxylate <=> CO2 + HCN + Dehydroascorbate + Ethylene (rxn30664; gapfilling)
H2O + beta-D-Fructose 1,6-bisphosphate => Phosphate + beta-D-Fructose 6-phosphate (rxn30665; gapfilling)
H2O + 7 ATP + 14 NADPH + 8 Acetyl-CoA + 6 H+ => 14 NADP + 7 ADP + 7 Phosphate + 8 CoA + Palmitate (rxn30666; gapfilling)
NAD + Formaldehyde => NADH + Formate (rxn30668; gapfilling)
10-Formyltetrahydrofolate => Formate + Tetrahydrofolate (rxn30670; gapfilling)
TPP + Undecaprenyl-diphospho N-acetylglucosamine-N-acetylmannosaminuronate-N-acetamido-4,6-dideoxy-D-galactose => dTDP-4-acetamido-4,6-dideoxy-D-galactose + Undecaprenyl-diphospho-N-acetylglucosamine-N-acetylmannosaminuronate (rxn30671; gapfilling)
L-Galactono-1,4-lactone + 2 Cytochromes-C <=> L-Ascorbate + 2 Cytochromes-C-Reduced (rxn30675; gapfilling)
NAD + Phosphate + Glyceraldehyde3-phosphate => NADH + 2 H+ + DPG (rxn30676; gapfilling)
H2O + GDP-4-dehydro-D-rhamnose => GDP-mannose (rxn30677; gapfilling)
NAD + L-Glutamate => NADH + NH3 + 2-Oxoglutarate (rxn30678; gapfilling)
NADP + L-Glutamate => NADPH + NH3 + 2-Oxoglutarate (rxn30679; gapfilling)
H2O + L-Glutamine => NH3 + L-Glutamate (rxn30680; gapfilling)
Oxidized glutathione => H2O2 + 2 GSH (rxn30681; gapfilling)
Ubiquinone-8 + DL-Glyceryl 1-phosphate => Glycerone-phosphate + Ubiquinol-8 (rxn30682; gapfilling)
ATP + Glycerol => ADP + H+ + DL-Glyceryl 1-phosphate (rxn30683; gapfilling)
NAD + Glycolaldehyde => NADH + Glycolate (rxn30685; gapfilling)
H2O + Glycine + 5-10-Methylenetetrahydrofolate => L-Serine + Tetrahydrofolate (rxn30686; gapfilling)
(R)-S-Lactoylglutathione => GSH + D-Lactate (rxn30687; gapfilling)
ATP + L-Glutamine + XMP => PPi + AMP + L-Glutamate + GMP (rxn30688; gapfilling)
GTP => Formate + 7,8-Dihydroneopterin 3'-triphosphate (rxn30690; gapfilling)
GTP => PPi + Formate + 2,5-Diamino-6-(5'-phosphoribosylamino)-4-pyrimidineone (rxn30691; gapfilling)
Guanine => NH3 + XAN (rxn30692; gapfilling)
Guanosine => NH3 + Xanthosine (rxn30693; gapfilling)
7,8-Dihydroneopterin 3'-triphosphate => PPi + Dihydroneopterin phosphate (rxn30694; gapfilling)
H2O + Heme + Farnesyldiphosphate => PPi + hemeO (rxn30695; gapfilling)
H2O + Phosphoribosyl-AMP => phosphoribosylformiminoaicar-phosphate (rxn30697; gapfilling)
13(S)-EOD => (9Z,11E,14Z)-(13S)-hydroperoxyoctadeca-(9,11,14)-trienoate (rxn30700; gapfilling)
Acetyl-CoA + Acetoacetyl-CoA => CoA + HMG-CoA (rxn30701; gapfilling)
FAD + 4-hydroxy-L-proline => H+ + FADH2 + 3-Hydroxy-L-1-pyrroline-5-carboxylate (rxn30702; gapfilling)